Calcifediol
Bos taurus, Comparative Toxicogenomics Database, MeSH D002112

Interactions in context:
- Calcifediol promotes the reaction [Ketoconazole results in increased expression of CYP24A1 mRNA] (PMID 17302875)
- Calcifediol promotes the reaction [Ketoconazole results in decreased expression of PTH mRNA] (PMID 17302875)
- Calcifediol promotes the reaction [Ketoconazole results in decreased expression of PTH protein] (PMID 17302875)
